C1b-C8x:*-*:C5a+C5a-C8y+C8y; C1b-C8x:*-*:C5a+C5a-C8y+C8y; C1b-C8y:*-C8y:C5a+C5a-C6a+C8y; C5a-C6a:S2a+*-*+O6a:C1b+O5a-C8y+O6a; C5a-C8y:*-*:C1b+C1b+O5a-C8x+C8x+O1a; C5a-C8y:*-*:C1b+C1b+O5a-C8x+C8y+O1a; C5a-C8y:O5a+*-*+C8y:C1b+C1b-C1b+C8x
KEGG reaction class RC03104 (atom-type changes at the reaction centre, the different atoms and the matched atoms)

[Substrate-product pairs]
* 3,5,7-Trioxododecanoyl-CoA / 2,4-Dihydroxy-6-pentylbenzoate

[Reactions]
* 3,5,7-Trioxododecanoyl-CoA <=> CoA + 2,4-Dihydroxy-6-pentylbenzoate (R10278)

[Pathways]
* Biosynthesis of various plant secondary metabolites (rn00999)
* Metabolic pathways (rn01100)
* Biosynthesis of secondary metabolites (rn01110)

[Orthologs]
* olivetolic acid cyclase [EC:4.4.1.26] (K20508)
